Relations of Homo sapiens GLDC in Recon X, through Pathway Commons
Pathway Commons derived these pairs by rule from the database's reactions. Any PMIDs belong to those reactions, and may not test the pair.

GLDC catalyses a step that follows the step catalysed by ABCD1 [PMID 14598172, 15263083, 16511074]; ACO2 [PMID 10419470, 15263083, 16511074, 17244191, 17244192]; AGXT2 [PMID 1959641, 1993704, 2025283, 2158891, 9038835, 9783918 and 3 more]; BCKDHB [PMID 2699399, 9665099, 15355973]; CS [PMID 9933076, 15263083, 16006620, 16511074]; ENTPD1 [PMID 7592562, 15355973]; ENTPD3 [PMID 7592562, 15355973]; ENTPD8 [PMID 7592562, 15355973]; ETNPPL [PMID 9038835, 9783918, 15240345, 15355973]; GCAT [PMID 1959641, 1993704, 2025283, 3536927, 10712613, 15355973]; GLYAT [PMID 657530, 3707752, 10079066, 10903396, 11406611, 15355973]; MTHFD1 [PMID 12937168, 15355973]; MTHFD1L [PMID 12937168, 15355973]; PIPOX [PMID 10444331, 15355973]; QDPR [PMID 15263083, 16511074]; SARDH [PMID 1959641, 1993704, 2025283, 10444331, 15355973, 22825317]; SCD [PMID 8076640, 9620315, 15355973]; SCD5 [PMID 8076640, 9620315, 15355973]; SHMT2 [PMID 627563, 8505317, 8611185, 9038835, 15355973]; SLC27A5 [PMID 10676873, 15355973].
GLDC catalyses a step that precedes the step catalysed by ACO2 [PMID 10419470, 15263083, 16511074, 17244191, 17244192]; ALAS1 [PMID 2263504, 15355973]; ALAS2 [PMID 2263504, 15355973]; BCKDHB [PMID 2699399, 9665099, 15355973]; COASY [PMID 175068, 2893372, 3886433, 4347313, 7248316, 15355973 and 1 more]; CPS1 [PMID 10347186, 12853138, 15355973]; ENTPD1 [PMID 7592562, 15355973]; ENTPD3 [PMID 7592562, 15355973]; ENTPD8 [PMID 7592562, 15355973]; GCAT [PMID 2263504, 10712613, 15355973]; GLUD2 [PMID 3368458, 12324473, 15355973]; GLYAT [PMID 657530, 3707752, 10079066, 10903396, 11406611, 15355973]; HIBCH [PMID 3888072, 15355973]; MTHFD1 [PMID 8218174, 12937168, 15355973]; MTHFD1L [PMID 8218174, 12937168, 15355973]; MTHFD2 [PMID 8218174, 12937168, 15355973]; QDPR [PMID 15263083, 16511074]; SCD [PMID 8076640, 9620315, 15355973]; SCD5 [PMID 8076640, 9620315, 15355973]; SHMT2 [PMID 8505317, 8611185, 9038835, 15355973]; SLC27A5 [PMID 10676873, 15355973].
GLDC controls consumption of (6S)-5,6,7,8-tetrahydrofolate(2-) [PMID 15355973]; S(8)-aminomethyldihydrolipoylprotein [PMID 15355973]; cis-aconitate(3-) [PMID 15263083, 16511074]; citrate(3-) [PMID 15263083, 16511074]; dihydrolipoamide [PMID 15355973]; dihydrolipoylprotein [PMID 15355973]; glycine [PMID 15355973]; lipoamide [PMID 15355973]; lipoylprotein [PMID 15355973].
GLDC controls production of (6R)-5,10-methylenetetrahydrofolate(2-) [PMID 15355973]; S(8)-aminomethyldihydrolipoylprotein [PMID 15355973]; ammonium [PMID 15355973]; cis-aconitate(3-) [PMID 15263083, 16511074]; citrate(3-) [PMID 15263083, 16511074]; dihydrolipoamide [PMID 15355973]; dihydrolipoylprotein [PMID 15355973]; glycine [PMID 15355973]; lipoamide [PMID 15355973]; lipoylprotein [PMID 15355973].
GLDC is in a complex with AMT; DLD; GCSH.